T-box(Leu) regulon
Staphylococcus capitis SK14, RegPrecise 3

Biological process: Amino acid metabolism
Effector: Leu-tRNA
Regulator family: RF00230
Regulog: T-box(Leu) - Staphylococcaceae
Regulator type: RNA regulatory element
Size: 1 genes in 1 operons
Method: comparative genomics reconstruction; positions are relative to the first gene's start codon

Regulated operons:
- leuS. Element: ATTAAAAATGAATAG... at -237 (score 66.1). Genes: leuS (STACA0001_0652): Leucyl-tRNA synthetase (EC 6.1.1.4).
